Curated chemical-gene interactions, Comparative Toxicogenomics Database
Organism: Salmo salar

Effects on cell and tissue processes:
- [Chlorpyrifos results in decreased cysteine biosynthetic process] which results in decreased abundance of the compound, in Hepatocytes (PMID 31536758)

Compound: cysteine-glutathione disulfide (MeSH C031586)
